# 2-Methylimidazole
KEGG compound C19261

Properties:
  Formula: C4H6N2
  Exact mass: 82.0531
  Mol weight: 82.10

Cross-references:
  CAS: 693-98-1
  PubChem: 124489933
  PDB-CCD: 2MZ[PDBj]
